Pathway: N(7)-methylguanine-tRNA biosynthesis
Organism: Pediococcus pentosaceus (strain ATCC 25745 / CCUG 21536 / LMG 10740 / 183-1w)

Class: tRNA modification

Member: tRNA (guanine-N(7)-)-methyltransferase, gene trmB (PEPE_0682), UniProt Q03GC9, EC 2.1.1.33
  guanosine(46) in tRNA + S-adenosyl-L-methionine = N(7)-methylguanosine(46) in tRNA + S-adenosyl-L-homocysteine [RHEA:42708]
  Evidence for the pathway: by sequence model
